STARD4-AS1 (Homo sapiens): relations recorded in Comparative Toxicogenomics Database

STARD4-AS1 is affected by S-(1,2-dichlorovinyl)-L-cysteine [PMID 35811015]; acrylamide [PMID 32763439]; aflatoxin B1 [PMID 31555880]; aristolochic acid A [PMID 33212167]; bisphenol A [PMID 31601247]; calcitriol [PMID 26485663]; doxorubicin [PMID 29803840]; gold molecular entity [PMID 34973136]; methapyrilene [PMID 31555880]; propofol [PMID 35238236].